chrysin biosynthesis (MetaCyc pathway; reactions matched in BKMS-react)

- flavone synthase I (EC 1.14.20.5): pinocembrin + 2-oxoglutarate + O2 = chrysin + succinate + CO2 + H2O
   note: natural substrates
   ids: KEGG R08081; MetaCyc RXN-8379; BRENDA BS377533
Gene names in square brackets are Swiss-Prot proteins with that EC number.